Organism: Escherichia coli K-12 MG1655
Source: RegulonDB 14.5
Location: 570893-572251, forward strand
Promoter sequences: the transcription start is the capital letter

Genes in order:
1. ybcL (b0545): DLP12 prophage; periplasmic protein YbcL
2. ybcM (b0546): DLP12 prophage; putative DNA-binding transcriptional regulator

Transcription units:
- ybcL, ybcM. Weak evidence.

Operon: ybcLM
